Transcription factor: MUC1 (mucin 1, cell surface associated)
Species: Homo sapiens
Database: CollecTRI
Content: signed transcription factor to target gene interactions collected from curated and text-mined resources

Activated targets (1):
- CDKN1A (cyclin dependent kinase inhibitor 1A): NTNU curated; PMID 15710329

Repressed targets (1):
- JUN (Jun proto-oncogene, AP-1 transcription factor subunit): NTNU curated; PMID 20697347

Targets with no sign in the literature, counted as activated by default (1):
- CCN2 (cellular communication network factor 2): NTNU curated; PMID 20697347
